miR-targeted genes in squamous cell
Homo sapiens pathway, WikiPathways WP2006
Classified as: microRNA pathway

This catalogue pathway was created using the database from "http://diana.cslab.ece.ntua.gr/tarbase/" with exclusions based on evidance type. This pathway only incldes miR targeted genes expressed in Muscle cells. This pathway is meant for data mapping.

Steps of the pathway:
- MIR155 leads to (MET, UBE2J1, ATP6V1C1, RAB34, TXNRD1, BET1, CBFB, HSD17B12, CUL4B, ARFIP1, PICALM, SDCBP, PODXL, TBCA, DNAJB1, TRAM1, DHX40, SMAD1, FMNL2, MPZL1, SH3BP4, SYNE2, RAI14, RHEB)
- (MIR1-1, MIR1-2) leads to (GOLGA7, SFRS9 (SRSF9), TPM1, PICALM, PWP1, POM121, ARF4, ANXA2, DNAJB1, NRP1, AXL, PDLIM7, MOV10, ANP32B, THBS1, MET, ADAR, SH3BGRL3, NP (PNP), ANPEP, MRC2, AP3D1, PTMA, ARCN1, TPM3, YWHAQ)
- (MIR16-1, MIR16-2) leads to (HMOX1, NP (PNP), GALNT7, TPM3, UBE2V1 (PEDS1-UBE2V1), FNDC3B, SRPRB, FGF2, PISD, HBXIP (LAMTOR5), GFPT1, SLC38A1, RTN4, MRPL20, SPTLC1, LAMC1, TMEM43, SLC12A2, RARS (RARS1))
- MIRLET7B leads to (MRPS33, COMMD9, DHX57, SPCS3, NEDD4, POLR2C, FNDC3A, THBS1, PPP1R7, HMGA1, POM121, GYS1, ATP6V1F, OPRS1 (SIGMAR1), FAM96A (CIAO2A), NRAS (CSDE1), PXDN, CHMP2A, POLD2, AKAP8)
- (MIR30A, MIR30B, MIR30C1, MIR30C2, MIR30D, MIR30E) leads to (TMEM59, CBFB, TICAM2 (TMED7), SLC4A10, MET, NP (PNP), KDELC2 (POGLUT3), GNAI2, NCL (NUCLEOLIN), HNRPM (HNRNPM), SLC38A1, ATRX, TMED2, ATP2A2, IDH1, TMED7, ANPEP, SEC23A, CPNE8, P4HA2, SLC38A2, GALNT1, PRPF40A, TNFRSF10B, GALNT7, AP2A1, TMED10)
- MIR21 leads to (TPM1, PDCD4)
- (MIR124-1, MIR124-2, MIR124-3) leads to CTDSP1
- (MIR23A, MIR23B) leads to HES1
- (MIR133A1, MIR133A2) leads to PKM2
- (MIR26A1, MIR26A2) leads to SMAD1
- MIR133B leads to PKM2
- (MIR196A1, MIR196A2, MIR196B) leads to HOXA7
- MIR29C leads to LAMC1
- MIR30A leads to (THBS1, VEZT / vezatin, tuba3 (TUBA1A))
- (MIR199A1, MIR199A2) leads to MET
- (MIR124-1, MIR124-2, MIR124-3) leads to (MTPN, ELOVL5, MAGT1, LAMC1, ATP6V0E (ATP6V0E1), ACAA2, GAS2L1)
- (MIRLET7A1, MIRLET7A2, MIRLET7A3) leads to NF2
- MIR103A1 leads to FBXW1B (FBXW11)
- MIR20A leads to TGFBR2
- MIR34A leads to E2F3
- MIR126 leads to VCAM1
- MIRLET7B leads to MTPN
- MIR375 leads to (ADIPOR2, MTPN)
- MIR370 leads to MAP3K8

Gene products (160): GOLGA7, SRSF9, MRPS33, HMOX1, TMEM59, HES1, SMAD1, MET, PNP, TPM1, GALNT7, UBE2J1, ATP6V1C1, COMMD9, RAB34, E2F3, CBFB, TXNRD1, PICALM, TPM3, MIR20A, BET1, TMED7, LAMC1, SLC4A10, HSD17B12, PWP1, POM121, CUL4B, DHX57, PEDS1-UBE2V1, FBXW11, MIR375, SPCS3, NEDD4, THBS1, POGLUT3, GNAI2, MIRLET7B, MAP3K8, NUCLEOLIN, ARF4, CTDSP1, HNRNPM, SLC38A1, ATRX, ARFIP1, TMED2, ATP2A2, POLR2C, ANXA2, SDCBP, FNDC3A, DNAJB1, VCAM1, NRP1, PPP1R7, IDH1, ADIPOR2, HMGA1, FNDC3B, SRPRB, FGF2, PODXL, AXL, ANPEP, PDLIM7, MTPN, GYS1, ELOVL5, MIR126, PKM, SEC23A, PDCD4, MOV10, PISD, ANP32B, CPNE8, P4HA2, ADAR, MAGT1, NF2, TBCA, LAMTOR5, ATP6V1F, SLC38A2, GALNT1, TRAM1, PRPF40A, TNFRSF10B, GFPT1, TGFBR2, ATP6V0E1, DHX40, SIGMAR1, VEZT, ACAA2, RTN4, MRPL20, SH3BGRL3, CIAO2A, TUBA1A, SPTLC1, AP2A1, TMEM43, MRC2, AP3D1, CSDE1, PXDN, CHMP2A, FMNL2, POLD2, PTMA, MIR370, ARCN1, AKAP8, MPZL1, GAS2L1, SH3BP4, SYNE2, YWHAQ, SLC12A2, HOXA7, RAI14, RHEB, TMED10, RARS1, MIRLET7A1, MIRLET7A2, MIRLET7A3, MIR155, MIR16-1, MIR16-2, MIR1-1, MIR1-2, MIR30A, MIR30B, MIR30C1, MIR30C2, MIR30D, MIR30E, MIR103A1, MIR124-1, MIR124-2, MIR124-3, MIR21, MIR23A, MIR23B, MIR26A1, MIR26A2, MIR29C, MIR34A, MIR199A1, MIR199A2, MIR196A1, MIR196A2, MIR196B, MIR133B, MIR133A1, MIR133A2

References:
- Skoufos G et al. (2024) TarBase-v9.0 extends experimentally supported miRNA-gene interactions to cell-types and virally encoded miRNAs. Nucleic Acids Res. PMID 37986224